The Chloroplastic Cold-regulated 413 inner membrane protein 1, Cor413im1 (Cor413im1) Family (TC 9.B.166)
============================================================

Transporter Classification Database family. Class 9: Incompletely Characterized Transport Systems; subclass 9.B: Putative transport proteins. 1 transport systems.

9.B.166.1.1  Cold regulated 413 MP of the inner chloroplast membrane of 225 aas and 5 C-terminal TMSs, Cor413im1 (Okawa et al. 2014).
Example: Cor413im1 of Arabidopsis thaliana (Mouse-ear cress) [Plants]
Protein: COR413IM1 (Q94AL8) - Cold-regulated 413 inner membrane protein 1, chloroplastic - Arabidopsis thaliana (Mouse-ear cress) - 5 TMS - Plastid / Multi-pass membrane protein